MANSC1
Organism: Homo sapiens
Protein name: MANSC domain-containing protein 1

Receptors in cell-cell communication lists:
- GPR55 (G protein-coupled receptor 55): listed by NicheNet v2